Pathway figure: Nav1.8 channel in neuronal hyperexcitability and pain hypersensitivity via CXCL13/CXCR5 pathway
Paper: CXCL13/CXCR5: a new target for pain treatment. Shujun Sun, et al. Int J Surg. 2025 Sep;111(9). PMC12430738, F3
Candidate Homo sapiens genes, from OCR of the figure and alias matching: CXCR5, CRK, MAPK14, MAPK1, AIMP2, GRAP2, AHSA1, POLDIP2, MAPK11, MAPK12, MAPK13, SGSM3, CXCL13, SCN10A

Caption: Schematic representation of Nav1.8 channel contributing to neuronal hyperexcitability and pain hypersensitivity via CXCL13/CXCR5 pathway
